iLF82_1304: Arginine and Proline Metabolism
Organism: Escherichia coli LF82
41 reactions and 39 genes.

1. Acetylornithine deacetylase, EC 3.5.1.16, 3.5.1.14
   N2-Acetyl-L-ornithine + H2O -> Acetate + Ornithine  (cytosol)
   Genes: argE [LF82_0120]
   Rhea 15941, 15942; KEGG R00669; MetaNetX MNXR95377

2. Ornithine carbamoyltransferase, EC 2.1.3.3
   Carbamoyl phosphate + Ornithine <-> L-Citrulline + H+ + Phosphate  (cytosol)
   Genes: argI [LF82_0123]
   Rhea 19514, 19516; KEGG R01398; MetaNetX MNXR102137

3. Argininosuccinate synthase, EC 6.3.4.5
   L-Aspartate + ATP + L-Citrulline -> AMP + N(omega)-(L-Arginino)succinate + H+ + Diphosphate  (cytosol)
   Genes: argG [LF82_0121]
   Rhea 10933, 10935; KEGG R01954; MetaNetX MNXR138060

4. Argininosuccinate lyase, EC 4.3.2.1
   N(omega)-(L-Arginino)succinate <-> L-Arginine + Fumarate  (cytosol)
   Genes: argH [LF82_0122]
   Rhea 24021, 24020; KEGG R01086; MetaNetX MNXR138059

5. Arginine decarboxylase, EC 4.1.1.19
   L-Arginine + H+ -> Agmatine + CO2  (cytosol)
   Genes: adiA [LF82_0037]
   Rhea 17641, 17642; KEGG R00566; MetaNetX MNXR95940

6. Agmatinase, EC 3.5.3.11
   Agmatine + H2O -> Putrescine + Urea  (cytosol)
   Genes: speB [LF82_2158]
   Rhea 13929, 13931; KEGG R01157; MetaNetX MNXR95554

7. Putrescine Transaminase, EC 2.6.1.29, 2.6.1.82
   2-Oxoglutarate + Putrescine -> 4-Aminobutanal + L-Glutamate  (cytosol)
   Genes: ygjG [LF82_3225]
   Rhea 23817, 23819; KEGG R01155; MetaNetX MNXR103337

8. Aminobutyraldehyde dehydrogenase, EC 1.2.1.19, 1.2.1.3, 1.2.1.-
   4-Aminobutanal + H2O + NAD+ -> 4-Aminobutanoate + 2 H+ + NADH  (cytosol)
   Genes: ydcW [LF82_2806]
   Rhea 19108, 19105; KEGG R02549; MetaNetX MNXR95191

9. 4-aminobutyrate transaminase, EC 2.6.1.19
   4-Aminobutanoate + 2-Oxoglutarate -> L-Glutamate + Succinic semialdehyde  (cytosol)
   Genes: gabT [LF82_0784]
   Rhea 23353, 23352; KEGG R01648; MetaNetX MNXR95186

10. N-acetylglutamate synthase, EC 2.3.1.1
   Acetyl-CoA + L-Glutamate -> N-Acetyl-L-glutamate + CoA + H+  (cytosol)
   Genes: argA [LF82_0116]
   Rhea 24295, 24292; KEGG R00259; MetaNetX MNXR95259

11. Acetylglutamate kinase, EC 2.7.2.8
   N-Acetyl-L-glutamate + ATP -> N-Acetyl-L-glutamyl 5-phosphate + ADP  (cytosol)
   Genes: argB [LF82_0117]
   Rhea 14632, 14631; KEGG R02649; MetaNetX MNXR95256

12. N-acetyl-g-glutamyl-phosphate reductase, EC 1.2.1.38
   N-Acetyl-L-glutamate 5-semialdehyde + NADP+ + Phosphate <-> N-Acetyl-L-glutamyl 5-phosphate + H+ + NADPH  (cytosol)
   Genes: argC [LF82_0118]
   Rhea 21590, 21591; KEGG R03443; MetaNetX MNXR95530

13. Acetylornithine transaminase, EC 2.6.1.11
   N2-Acetyl-L-ornithine + 2-Oxoglutarate <-> N-Acetyl-L-glutamate 5-semialdehyde + L-Glutamate  (cytosol)
   Genes: astC [LF82_0182] or argD [LF82_0119]
   Rhea 18051, 18050; KEGG R02283; MetaNetX MNXR95388

14. N-acetylornithine deacetylase
   N-Acetyl-L-glutamate 5-semialdehyde + H2O -> Acetate + L-Glutamate 5-semialdehyde  (cytosol)
   Genes: argE [LF82_0120]
   Rhea 30505, 30503; MetaNetX MNXR101860

15. L-glutamate 5-semialdehyde dehydratase (spontaneous)
   L-Glutamate 5-semialdehyde -> 1-Pyrroline-5-carboxylate + H2O + H+  (cytosol)
   Genes: none (spontaneous)
   Rhea 28237, 28234; KEGG R03314; MetaNetX MNXR99897

16. 1-pyrroline-5-carboxylate dehydrogenase, EC 1.5.1.12, 1.2.1.88
   1-Pyrroline-5-carboxylate + 2 H2O + NAD+ -> L-Glutamate + H+ + NADH  (cytosol)
   Genes: putA [LF82_1787]
   Rhea 16417, 16418; KEGG R00707; MetaNetX MNXR102301

17. Glutamate 5-kinase, EC 2.7.2.11
   ATP + L-Glutamate -> ADP + L-Glutamate 5-phosphate  (cytosol)
   Genes: proB [LF82_1727]
   Rhea 14878, 14880; KEGG R00239; MetaNetX MNXR100277

18. Glutamate-5-semialdehyde dehydrogenase, EC 1.2.1.41
   L-Glutamate 5-phosphate + H+ + NADPH -> L-Glutamate 5-semialdehyde + NADP+ + Phosphate  (cytosol)
   Genes: proA [LF82_1726]
   Rhea 19541, 19543; KEGG R03313; MetaNetX MNXR99896

19. 2-keto-4-methylthiobutyrate transamination, EC 2.6.1.57, 2.6.1.5
   2-keto-4-methylthiobutyrate + L-Glutamate -> 2-Oxoglutarate + L-Methionine  (cytosol)
   Genes: tyrB [LF82_2339]
   Rhea 25799, 25797; KEGG R07396; MetaNetX MNXR95923

20. Succinylornithine transaminase, EC 2.6.1.81
   2-Oxoglutarate + N2-Succinyl-L-ornithine -> L-Glutamate + N2-Succinyl-L-glutamate 5-semialdehyde  (cytosol)
   Genes: astC [LF82_0182]
   Rhea 16954, 16953; KEGG R04217; MetaNetX MNXR104477

21. Succinylglutamic semialdehyde dehydrogenase, EC 1.2.1.71
   H2O + NAD+ + N2-Succinyl-L-glutamate 5-semialdehyde -> 2 H+ + NADH + N2-Succinyl-L-glutamate  (cytosol)
   Genes: astD [LF82_0183]
   Rhea 10813, 10812; KEGG R05049; MetaNetX MNXR104368

22. Succinylglutamate desuccinylase, EC 3.5.1.96
   H2O + N2-Succinyl-L-glutamate -> L-Glutamate + Succinate  (cytosol)
   Genes: astE [LF82_0184]
   Rhea 15170, 15172; KEGG R00411; MetaNetX MNXR104362

23. Pyrroline-5-carboxylate reductase, EC 1.5.1.2
   1-Pyrroline-5-carboxylate + 2 H+ + NADPH -> NADP+ + L-Proline  (cytosol)
   Genes: proC [LF82_1728]
   Rhea 14111, 14112; KEGG R01251; MetaNetX MNXR102302

24. Proline dehydrogenase, EC 1.5.-.-, 1.5.99.8
   FAD + L-Proline -> 1-Pyrroline-5-carboxylate + FADH2 + H+  (cytosol)
   Genes: putA [LF82_1787]
   Rhea 26124, 26127; KEGG R10507; MetaNetX MNXR103187

25. Gamma-hydroxybutyrate dehydrogenase (NADH), EC 1.1.1.61
   H+ + NADH + Succinic semialdehyde <-> Gamma-hydroxybutyrate + NAD+  (cytosol)
   Genes: LF82_610
   Rhea 23948, 23950; KEGG R01644; MetaNetX MNXR100140

26. Succinate-semialdehyde dehydrogenase (NAD), EC 1.2.1.16, 1.2.1.24
   H2O + NAD+ + Succinic semialdehyde -> 2 H+ + NADH + Succinate  (cytosol)
   Genes: yneI [LF82_3565]
   Rhea 13218, 13219; KEGG R00713; MetaNetX MNXR104540

27. Succinate-semialdehyde dehydrogenase (NADP), EC 1.2.1.79, 1.2.1.16
   H2O + NADP+ + Succinic semialdehyde -> 2 H+ + NADPH + Succinate  (cytosol)
   Genes: gabD [LF82_0782] or yneI [LF82_3565]
   Rhea 13216, 13215; KEGG R00714; MetaNetX MNXR104541

28. Spermidine synthase, EC 2.5.1.16
   S-Adenosylmethioninamine + Putrescine -> 5-Methylthioadenosine + H+ + Spermidine  (cytosol)
   Genes: speE [LF82_2161]
   Rhea 12724, 12721; KEGG R01920; MetaNetX MNXR95860

29. Methylthioadenosine nucleosidase, EC 3.2.2.9, 3.2.2.16
   5-Methylthioadenosine + H2O -> 5-Methylthio-D-ribose + Adenine  (cytosol)
   Genes: mtn [LF82_1409]
   Rhea 13620, 13619; KEGG R01401; MetaNetX MNXR101744

30. Glutathionylspermidine synthetase, EC 6.3.1.8, 6.3.1.9
   ATP + Reduced glutathione + Spermidine -> ADP + Glutathionylspermidine + H+ + Phosphate  (cytosol)
   Genes: gsp [LF82_0937]
   Rhea 21272, 21273; KEGG R01917; MetaNetX MNXR100438

31. Glutathionylspermidine amidase, EC 3.5.1.-, 3.5.1.78
   Glutathionylspermidine + H2O -> Reduced glutathione + Spermidine  (cytosol)
   Genes: gsp [LF82_0937]
   Rhea 17175, 17173; KEGG R01918; MetaNetX MNXR100437

32. Spermidine acetyltransferase, EC 2.3.1.57
   Acetyl-CoA + Spermidine -> N1-Acetylspermidine + CoA + H+  (cytosol)
   Genes: speG [LF82_2163]
   Rhea 28153, 28151; MetaNetX MNXR104491

33. Spermidine acetyltransferase (N8), EC 2.6.1.29, 2.3.1.57
   Acetyl-CoA + Spermidine -> CoA + H+ + N8-Acetylspermidine  (cytosol)
   Genes: speG [LF82_2163]
   Rhea 28272, 28273; MetaNetX MNXR104492

34. Arginine succinyltransferase, EC 2.3.1.109
   L-Arginine + Succinyl-CoA -> CoA + H+ + N2-Succinyl-L-arginine  (cytosol)
   Genes: astA [LF82_0180]
   Rhea 15185, 15187; KEGG R00832; MetaNetX MNXR96115

35. Succinylarginine dihydrolase, EC 3.5.3.23
   2 H2O + 2 H+ + N2-Succinyl-L-arginine -> CO2 + 2 Ammonium + N2-Succinyl-L-ornithine  (cytosol)
   Genes: astB [LF82_0181]
   Rhea 19534, 19535; KEGG R04189; MetaNetX MNXR104239

36. Ornithine Decarboxylase, EC 4.1.1.17
   H+ + Ornithine -> CO2 + Putrescine  (cytosol)
   Genes: speC [LF82_2159]
   Rhea 22964, 22967; KEGG R00670; MetaNetX MNXR102209

37. Adenosylmethionine decarboxylase, EC 4.1.1.50
   S-Adenosyl-L-methionine + H+ -> S-Adenosylmethioninamine + CO2  (cytosol)
   Genes: speD [LF82_2160]
   Rhea 15982, 15983; KEGG R00178; MetaNetX MNXR95455

38. Aminopropylcadaverine synthase, EC 2.5.1.16
   1,5-Diaminopentane + S-Adenosylmethioninamine -> 5-Methylthioadenosine + H+ + N-3-aminopropyl-1,5-diaminopentane  (cytosol)
   Genes: speE [LF82_2161]
   Rhea 33387, 33389; KEGG R08359; MetaNetX MNXR95867

39. Arginine decarboxylase, EC 4.1.1.19
   L-Arginine + H+ -> Agmatine + CO2  (periplasm)
   Genes: speA [LF82_2157]
   Rhea 17641, 17642; KEGG R00566; MetaNetX MNXR95940

40. Carbamoyl-phosphate synthase (glutamine-hydrolysing), EC 6.3.5.5
   2 ATP + L-Glutamine + H2O + Bicarbonate -> 2 ADP + Carbamoyl phosphate + L-Glutamate + 2 H+ + Phosphate  (cytosol)
   Genes: carA [LF82_0265] and carB [LF82_0266]
   Rhea 18635, 18633; KEGG R00575; MetaNetX MNXR96485

41. Aminopeptidase (pro-gly)
   H2O + L-Prolinylglycine -> Glycine + L-Proline  (cytosol)
   Genes: pepA [LF82_1611] or pepD [LF82_1613] or pepB [LF82_1612] or pepN [LF82_1615]
   Rhea 28802, 28799; MetaNetX MNXR95829